CAY 10499
Homo sapiens, Comparative Toxicogenomics Database, MeSH C534918

Interactions in context:
- CAY 10499 inhibits the reaction [Lipopolysaccharides results in increased expression of CXCL8 mRNA] (PMID 21088047)
- CAY 10499 inhibits the reaction [Lipopolysaccharides results in increased expression of IL6 mRNA] (PMID 21088047)

Effects on cell and tissue processes:
- CAY 10499 inhibits the reaction [APP protein modified form results in decreased cellular metabolic process], in Neurons, Cell Line, Tumor (PMID 28721267)
